Class: protein

Members:
sigma receptor chaperone 1: SIGMAR1 (sigma receptor chaperone 1)
σ2: TMEM97 (transmembrane protein 97)

Target family: Sigma receptors